Protein: CD1D (CD1d molecule)
Species: Homo sapiens
Database: PhosphoSitePlus regulatory sites
Protein type: Apoptosis; Cell surface; Lipid-binding; Membrane protein, integral
UniProt: P15813

Modified sites with a known effect (2):
- T322 phosphorylation: FLLIVGFtSRFKRQT | domain TM | function: protein degradation; intracellular localization | note: inhibits cell surface expression and antigen presentation; regulates CD1D targeting to lysosomes | PMID 20368272; 23710894
- S323 phosphorylation: LLIVGFTsRFKRQTS | function: protein degradation; intracellular localization | note: inhibits cell surface expression and antigen presentation | PMID 23710894
